SWI/SNF ACTL6A-ARID1A-SMARCA2 variant
Type: complex
Organism: Homo sapiens
Identifier: SIGNOR-C470
Members: ARID1A, ACTL6A, SMARCA2, ACTB, SMARCB1, SMARCD3, SMARCC2, SMARCC1, SMARCD2, SMARCE1, SMARCD1

Curated causal relations that act on it:
1. ACTB (Actin, cytoplasmic 1) is a component of SWI/SNF ACTL6A-ARID1A-SMARCA2 variant (complex).
  Evidence (PMID 30397315; Homo sapiens): Mammalian SWI/SNF (mSWI/SNF) complexes are ATP-dependent chromatin remodelers that modulate genomic architecture and DNA accessibility, enabling timely and appropriate control of gene expression. They are combinatorially assembled from the products of 29 total genes into three final-form complexes: canonical BAF, PBAF (polybromo-associated BAF complexes), and a newly-defined non-canonical BAF (ncBAF), with specific subunits specifying distinct complexes, such as PBRM1, ARID2, and BRD7 in PBAF complexes, ARID1A/ARID1B and DPF2 in canonical BAF (cBAF) complexes, and GLTSCR1/GLTSCR1L and BRD9 in ncBAF complexes
2. ACTL6A (Actin-like protein 6A) is a component of SWI/SNF ACTL6A-ARID1A-SMARCA2 variant (complex).
  Evidence (PMID 30397315; Homo sapiens): Mammalian SWI/SNF (mSWI/SNF) complexes are ATP-dependent chromatin remodelers that modulate genomic architecture and DNA accessibility, enabling timely and appropriate control of gene expression. They are combinatorially assembled from the products of 29 total genes into three final-form complexes: canonical BAF, PBAF (polybromo-associated BAF complexes), and a newly-defined non-canonical BAF (ncBAF), with specific subunits specifying distinct complexes, such as PBRM1, ARID2, and BRD7 in PBAF complexes, ARID1A/ARID1B and DPF2 in canonical BAF (cBAF) complexes, and GLTSCR1/GLTSCR1L and BRD9 in ncBAF complexes
3. ARID1A (AT-rich interactive domain-containing protein 1A) is a component of SWI/SNF ACTL6A-ARID1A-SMARCA2 variant (complex).
  Evidence (PMID 30397315; Homo sapiens): Mammalian SWI/SNF (mSWI/SNF) complexes are ATP-dependent chromatin remodelers that modulate genomic architecture and DNA accessibility, enabling timely and appropriate control of gene expression. They are combinatorially assembled from the products of 29 total genes into three final-form complexes: canonical BAF, PBAF (polybromo-associated BAF complexes), and a newly-defined non-canonical BAF (ncBAF), with specific subunits specifying distinct complexes, such as PBRM1, ARID2, and BRD7 in PBAF complexes, ARID1A/ARID1B and DPF2 in canonical BAF (cBAF) complexes, and GLTSCR1/GLTSCR1L and BRD9 in ncBAF complexes
4. SMARCA2 (SWI/SNF-related matrix-associated actin-dependent regulator of chromatin subfamily A member 2) is a component of SWI/SNF ACTL6A-ARID1A-SMARCA2 variant (complex).
  Evidence (PMID 30397315; Homo sapiens): Mammalian SWI/SNF (mSWI/SNF) complexes are ATP-dependent chromatin remodelers that modulate genomic architecture and DNA accessibility, enabling timely and appropriate control of gene expression. They are combinatorially assembled from the products of 29 total genes into three final-form complexes: canonical BAF, PBAF (polybromo-associated BAF complexes), and a newly-defined non-canonical BAF (ncBAF), with specific subunits specifying distinct complexes, such as PBRM1, ARID2, and BRD7 in PBAF complexes, ARID1A/ARID1B and DPF2 in canonical BAF (cBAF) complexes, and GLTSCR1/GLTSCR1L and BRD9 in ncBAF complexes
5. SMARCB1 (SWI/SNF-related matrix-associated actin-dependent regulator of chromatin subfamily B member 1) is a component of SWI/SNF ACTL6A-ARID1A-SMARCA2 variant (complex).
  Evidence (PMID 30397315; Homo sapiens): Mammalian SWI/SNF (mSWI/SNF) complexes are ATP-dependent chromatin remodelers that modulate genomic architecture and DNA accessibility, enabling timely and appropriate control of gene expression. They are combinatorially assembled from the products of 29 total genes into three final-form complexes: canonical BAF, PBAF (polybromo-associated BAF complexes), and a newly-defined non-canonical BAF (ncBAF), with specific subunits specifying distinct complexes, such as PBRM1, ARID2, and BRD7 in PBAF complexes, ARID1A/ARID1B and DPF2 in canonical BAF (cBAF) complexes, and GLTSCR1/GLTSCR1L and BRD9 in ncBAF complexes
6. SMARCC1 (SWI/SNF complex subunit SMARCC1) is a component of SWI/SNF ACTL6A-ARID1A-SMARCA2 variant (complex).
  Evidence (PMID 30397315; Homo sapiens): Mammalian SWI/SNF (mSWI/SNF) complexes are ATP-dependent chromatin remodelers that modulate genomic architecture and DNA accessibility, enabling timely and appropriate control of gene expression. They are combinatorially assembled from the products of 29 total genes into three final-form complexes: canonical BAF, PBAF (polybromo-associated BAF complexes), and a newly-defined non-canonical BAF (ncBAF), with specific subunits specifying distinct complexes, such as PBRM1, ARID2, and BRD7 in PBAF complexes, ARID1A/ARID1B and DPF2 in canonical BAF (cBAF) complexes, and GLTSCR1/GLTSCR1L and BRD9 in ncBAF complexes
7. SMARCC2 (SWI/SNF complex subunit SMARCC2) is a component of SWI/SNF ACTL6A-ARID1A-SMARCA2 variant (complex).
  Evidence (PMID 30397315; Homo sapiens): Mammalian SWI/SNF (mSWI/SNF) complexes are ATP-dependent chromatin remodelers that modulate genomic architecture and DNA accessibility, enabling timely and appropriate control of gene expression. They are combinatorially assembled from the products of 29 total genes into three final-form complexes: canonical BAF, PBAF (polybromo-associated BAF complexes), and a newly-defined non-canonical BAF (ncBAF), with specific subunits specifying distinct complexes, such as PBRM1, ARID2, and BRD7 in PBAF complexes, ARID1A/ARID1B and DPF2 in canonical BAF (cBAF) complexes, and GLTSCR1/GLTSCR1L and BRD9 in ncBAF complexes
8. SMARCD1 (SWI/SNF-related matrix-associated actin-dependent regulator of chromatin subfamily D member 1) is a component of SWI/SNF ACTL6A-ARID1A-SMARCA2 variant (complex).
  Evidence (PMID 30397315; Homo sapiens): Mammalian SWI/SNF (mSWI/SNF) complexes are ATP-dependent chromatin remodelers that modulate genomic architecture and DNA accessibility, enabling timely and appropriate control of gene expression. They are combinatorially assembled from the products of 29 total genes into three final-form complexes: canonical BAF, PBAF (polybromo-associated BAF complexes), and a newly-defined non-canonical BAF (ncBAF), with specific subunits specifying distinct complexes, such as PBRM1, ARID2, and BRD7 in PBAF complexes, ARID1A/ARID1B and DPF2 in canonical BAF (cBAF) complexes, and GLTSCR1/GLTSCR1L and BRD9 in ncBAF complexes
9. SMARCD2 (SWI/SNF-related matrix-associated actin-dependent regulator of chromatin subfamily D member 2) is a component of SWI/SNF ACTL6A-ARID1A-SMARCA2 variant (complex).
  Evidence (PMID 30397315; Homo sapiens): Mammalian SWI/SNF (mSWI/SNF) complexes are ATP-dependent chromatin remodelers that modulate genomic architecture and DNA accessibility, enabling timely and appropriate control of gene expression. They are combinatorially assembled from the products of 29 total genes into three final-form complexes: canonical BAF, PBAF (polybromo-associated BAF complexes), and a newly-defined non-canonical BAF (ncBAF), with specific subunits specifying distinct complexes, such as PBRM1, ARID2, and BRD7 in PBAF complexes, ARID1A/ARID1B and DPF2 in canonical BAF (cBAF) complexes, and GLTSCR1/GLTSCR1L and BRD9 in ncBAF complexes
10. SMARCD3 (SWI/SNF-related matrix-associated actin-dependent regulator of chromatin subfamily D member 3) is a component of SWI/SNF ACTL6A-ARID1A-SMARCA2 variant (complex).
  Evidence (PMID 30397315; Homo sapiens): Mammalian SWI/SNF (mSWI/SNF) complexes are ATP-dependent chromatin remodelers that modulate genomic architecture and DNA accessibility, enabling timely and appropriate control of gene expression. They are combinatorially assembled from the products of 29 total genes into three final-form complexes: canonical BAF, PBAF (polybromo-associated BAF complexes), and a newly-defined non-canonical BAF (ncBAF), with specific subunits specifying distinct complexes, such as PBRM1, ARID2, and BRD7 in PBAF complexes, ARID1A/ARID1B and DPF2 in canonical BAF (cBAF) complexes, and GLTSCR1/GLTSCR1L and BRD9 in ncBAF complexes
11. SMARCE1 (SWI/SNF-related matrix-associated actin-dependent regulator of chromatin subfamily E member 1) is a component of SWI/SNF ACTL6A-ARID1A-SMARCA2 variant (complex).
  Evidence (PMID 30397315; Homo sapiens): Mammalian SWI/SNF (mSWI/SNF) complexes are ATP-dependent chromatin remodelers that modulate genomic architecture and DNA accessibility, enabling timely and appropriate control of gene expression. They are combinatorially assembled from the products of 29 total genes into three final-form complexes: canonical BAF, PBAF (polybromo-associated BAF complexes), and a newly-defined non-canonical BAF (ncBAF), with specific subunits specifying distinct complexes, such as PBRM1, ARID2, and BRD7 in PBAF complexes, ARID1A/ARID1B and DPF2 in canonical BAF (cBAF) complexes, and GLTSCR1/GLTSCR1L and BRD9 in ncBAF complexes